Text mining of the figure suggests these Homo sapiens genes: NFKB1, GABPA, NFE2L2, NFKBIA, NOC2L, IKBKG, IKBKB, AKT1, RAC1, RAC2, RAC3, RHOG

Caption: Figure
Paper: Photothermal therapy with regulated Nrf2/NF-κB signaling pathway for treating bacteria-induced periodontitis. Yujuan Tian, et al. Bioact Mater. 2022 Mar;9:428-445. PMC8586811, AF1
Pathway figure: Photothermal therapy with regulated Nrf2/NFKB signaling pathway for treating bacteria-induced periodontitis
